myo-, chiro- and scyllo-inositol degradation

12 reactions in ModelSEED biochemistry, ordered through shared intermediates.

1. myo-Inositol:NAD+ 2-oxidoreductase (rxn00879): NAD + L-Inositol <=> NADH + H+ + 2-Inosose. EC 1.1.1.18; dG'0 2.1 +/- 0.5 kcal/mol (eQuilibrator)
2. 2,4,6/3,5-Pentahydroxycyclohexanone hydro-lyase (rxn02007): 2-Inosose => H2O + DKDI. EC 4.2.1.44; dG'0 -11.0 +/- 0.5 kcal/mol (eQuilibrator)
3. 3D-(3,5/4)-Trihydroxycyclohexane-1,2-dione acylhydrolase (decyclizing) (rxn12147): H+ + 5-Deoxy glucuronic acid => H2O + DKDI. EC 3.7.1.-, 3.7.1.22
4. D-chiro-inositol:NAD+ oxidoreductase (rxn16798): NAD + D-chiro-Inositol <=> NADH + H+ + 1-Keto-D-chiro-inositol. EC 1.1.1.18, 1.1.1.369; dG'0 2.2 +/- 0.4 kcal/mol (eQuilibrator)
5. R09952 (rxn16799): 1-Keto-D-chiro-inositol <=> 2-Inosose. EC 5.3.99.-, 5.3.99.11; dG'0 0.0 +/- 0.0 kcal/mol (eQuilibrator)
6. scyllo-inositol:NAD+ oxidoreductase (rxn16800): NAD + scyllo-Inositol <=> NADH + H+ + 2-Inosose. EC 1.1.1.-, 1.1.1.370; dG'0 2.2 +/- 0.4 kcal/mol (eQuilibrator)
7. myo-inositol:NAD+ oxidoreductase (rxn20220): NAD + L-Inositol <=> NADH + H+ + 1-Keto-D-chiro-inositol. EC 1.1.1.18; dG'0 2.1 +/- 0.5 kcal/mol (eQuilibrator)
8. 2,4,6/3,5-pentahydroxycyclohexanone hydro-lyase (3,5/4-trihydroxycyclohexa-1,2-dione-forming) (rxn20222): 1-Keto-D-chiro-inositol => H2O + DKDI. EC 4.2.1.44; dG'0 -11.0 +/- 0.5 kcal/mol (eQuilibrator)
9. 5-deoxy-D-glucuronate aldose-ketose-isomerase (rxn39904): 5-Deoxy glucuronic acid <=> 5-Dehydro-2-deoxy-D-gluconate. EC 5.3.1.30; dG'0 -0.5 +/- 0.1 kcal/mol (eQuilibrator)
10. ATP:5-dehydro-2-deoxy-D-gluconate 6-phosphotransferase (rxn03023): ATP + 5-Dehydro-2-deoxy-D-gluconate <=> ADP + H+ + DKHP. EC 2.7.1.92; dG'0 -3.1 +/- 1.5 kcal/mol (dGPredictor)
11. 2-Deoxy-5-keto-D-gluconic acid 6-phosphate Dihydroxyacetone phosphate-lyase (rxn01176): DKHP <=> Glycerone-phosphate + 3-Oxopropanoate. EC 4.1.2.29; dG'0 2.6 +/- 1.3 kcal/mol (Group contribution)
12. 3-Oxopropanoate:NAD+ oxidoreductase (decarboxylating, CoA-acetylating) (rxn00501): NAD + CoA + 3-Oxopropanoate <=> NADH + CO2 + Acetyl-CoA. EC 1.2.1.18, 1.2.1.27

Classes: Sugar Alcohol Degradation; Sugar Derivative Degradation; Secondary Metabolite Degradation; Degradation/Utilization/Assimilation

Contains: myo-inositol degradation I